MNXR155252: CDP-choline: diacylglycerol choline phosphotransferase (16:1(9Z)/20:5(5Z,8Z,11Z,14Z,17Z))

Reaction: 1,2-Diacyl-sn-glycerol(16:1(9Z)/20:5(5Z,8Z,11Z,14Z,17Z)) + CDP-choline = Phosphatidylcholine(16:1(9Z)/20:5(5Z,8Z,11Z,14Z,17Z)) + CMP
Not balanced or not checked.
Compounds:
- 1,2-Diacyl-sn-glycerol(16:1(9Z)/20:5(5Z,8Z,11Z,14Z,17Z)) (MNXM1091529; biggM:12dgr1619Z205n3)
- CDP-choline (MNXM1103046; chebi:58779), C14H25N4O11P2, charge -1, SMILES C[N+](C)(C)CCOP(=O)([O-])OP(=O)([O-])OC[C@H]1O[C@@H](N2C=CC(N)=NC2=O)[C@H](O)[C@@H]1O
- Phosphatidylcholine(16:1(9Z)/20:5(5Z,8Z,11Z,14Z,17Z)) (MNXM1093744; biggM:pc1619Z205n3)
- CMP (MNXM1103302; chebi:60377), C9H12N3O8P, charge -2, SMILES NC1=NC(=O)N([C@@H]2O[C@H](COP(=O)([O-])[O-])[C@@H](O)[C@H]2O)C=C1

The same reaction in each source database:
- BiGG CHOPT_HDE_EPA_c (CDP-choline: diacylglycerol choline phosphotransferase (16:1(9Z)/20:5(5Z,8Z,11Z,14Z,17Z))): CMP C9H12N3O8P + H+ + Phosphatidylcholine(16:1(9Z)/20:5(5Z,8Z,11Z,14Z,17Z)) = CDPcholine C14H25N4O11P2 + 1,2-Diacyl-sn-glycerol(16:1(9Z)/20:5(5Z,8Z,11Z,14Z,17Z))
